Enzyme: (methyl)glyoxal oxidase
EC 1.2.3.15
Class: Oxidoreductases > Acting on the aldehyde or oxo group of donors > With oxygen as acceptor
Systematic name: (methyl)glyoxal:oxygen oxidoreductase
Also called: glx1 (gene name); glx2 (gene name)

Reaction:
(1) glyoxal + H2O + O2 = glyoxylate + H2O2
(2) 2-oxopropanal + H2O + O2 = pyruvate + H2O2

Reactions in KEGG:
Glyoxal + H2O + Oxygen <=> Glyoxylate + Hydrogen peroxide (R11351)
Methylglyoxal + H2O + Oxygen <=> Pyruvate + Hydrogen peroxide (R11352)

Substrates:
glyoxal; H2O; O2; 2-oxopropanal

Products:
glyoxylate; H2O2; pyruvate

Comment:
The enzyme, originally characterized from the white rot fungus Phanerochaete chrysosporium, utilizes a free radical-coupled copper complex for catalysis.

Orthologs:
glyoxal/methylglyoxal oxidase (GLX, K20929)

History:
EC 1.2.3.15 created 2016

References:
Kersten PJ and Kirk TK. Involvement of a new enzyme, glyoxal oxidase, in extracellular H2O2 production by Phanerochaete chrysosporium. J Bacteriol 169:2195-201 (1987) PMID:3553159
Kersten PJ and Cullen D. Cloning and characterization of cDNA encoding glyoxal oxidase, a H2O2-producing enzyme from the lignin-degrading basidiomycete Phanerochaete chrysosporium. Proc Natl Acad Sci U S A 90:7411-3 (1993) PMID:8346264
Kersten PJ et al. Phanerochaete chrysosporium glyoxal oxidase is encoded by two allelic variants: structure, genomic organization, and heterologous expression of glx1 and glx2. J Bacteriol 177:6106-10 (1995) PMID:7592374
Whittaker MM et al. Glyoxal oxidase from Phanerochaete chrysosporium is a new radical-copper oxidase. J Biol Chem 271:681-7 (1996) PMID:8557673
